Organism: Homo sapiens
Category: Drug Action

## Compounds and other labels in the diagram
Mupirocin

Pathway: Mupirocin Drug Metabolism Action Pathway (PW144535)